Kcnq4-Kcnq5 complex
Organism: Rattus norvegicus
Source: CORUM 5.0

Subunits:
1. Kcnq4
2. Kcnq5